oga-1, Protein OGA-1 (Caenorhabditis elegans)

Lipid-related gene in the LIPID MAPS Proteome Database (LMP008326). Gene ID 181164. UniProt Q1WBU8, A8WFI7.

Synonyms: CELE_T20B5.3
GO function: hexosaminidase activity (IDA); protein serine/threonine phosphatase activity (IMP)
GO process: dauer larval development (IGI); glycogen metabolic process (IMP); glycoprotein metabolic process (IDA); lipid storage (IMP); negative regulation of protein glycosylation (IMP); protein dephosphorylation (IMP)
Domains: Beta-N-acetylglucosaminidase; Glycoside hydrolase superfamily